# Magnesium sulfate (USP)
KEGG drug D01108
Also called: Magnesium sulfate hydrate (JP18); Magnesium sulfate heptahydrate; Conclyte-Mg (TN)

Properties
  Formula: SO4. 7H2O. Mg
  Exact mass: 246.0107
  Mol weight: 246.48

Efficacy
  Antiarrhythmic, Laxative, Replenisher (electrolyte)

Diseases
  Hypomagnesemia

Class
  Gastrointestinal agent
  DG01770  Laxative
  DG01979  Magnesium containing preparation

Products
  50% MAGNESIUM SULFATE (HF Acquisition Co. LLC), MAGNESIUM SULFATE (HF Acquisition Co LLC), MAGNESIUM SULFATE (Hospira), MAGNESIUM SULFATE (Hospira), MAGNESIUM SULFATE (WG Critical Care), MAGNESIUM SULFATE (WG Critical Care), MAGNESIUM SULFATE IN DEXTROSE (B. Braun Medical), MAGNESIUM SULFATE IN WATER (B. Braun Medical), MAGNESIUM SULFATE (Baxter Healthcare Corporation), MAGNESIUM SULFATE (Exela Pharma Sciences), MAGNESIUM SULFATE (Fresenius Kabi Norge AS), MAGNESIUM SULFATE (Fresenius Kabi USA), MAGNESIUM SULFATE IN 5% DEXTROSE (Fresenius Kabi USA), MAGNESIUM SULFATE IN 5% DEXTROSE (Fresenius Kabi USA), MAGNESIUM SULFATE (Fresenius Kabi USA), MAGNESIUM SULFATE (General Injectables & Vaccines), MAGNESIUM SULFATE (Gland Pharma Limited), MAGNESIUM SULFATE IN DEXTROSE (Mylan Institutional LLC), MAGNESIUM SULFATE (Mylan Institutional LLC), MAGNESIUM SULFATE (Sagent Pharmaceuticals), MAGNESIUM SULFATE (Sun Pharmaceutical Industries), MAGNESIUM SULFATE IN DEXTROSE (Baxter Healthcare Corporation)

Classification
  Anatomical Therapeutic Chemical (ATC) classification > A ALIMENTARY TRACT AND METABOLISM > A06 DRUGS FOR CONSTIPATION > A06A DRUGS FOR CONSTIPATION > A06AD Osmotically acting laxatives > A06AD04 Magnesium sulfate
  Anatomical Therapeutic Chemical (ATC) classification > A ALIMENTARY TRACT AND METABOLISM > A12 MINERAL SUPPLEMENTS > A12C OTHER MINERAL SUPPLEMENTS > A12CC Magnesium > A12CC02 Magnesium sulfate
  Anatomical Therapeutic Chemical (ATC) classification > B BLOOD AND BLOOD FORMING ORGANS > B05 BLOOD SUBSTITUTES AND PERFUSION SOLUTIONS > B05X I.V. SOLUTION ADDITIVES > B05XA Electrolyte solutions > B05XA05 Magnesium sulfate
  Anatomical Therapeutic Chemical (ATC) classification > D DERMATOLOGICALS > D11 OTHER DERMATOLOGICAL PREPARATIONS > D11A OTHER DERMATOLOGICAL PREPARATIONS > D11AX Other dermatologicals > D11AX05 Magnesium sulfate
  Anatomical Therapeutic Chemical (ATC) classification > V VARIOUS > V04 DIAGNOSTIC AGENTS > V04C OTHER DIAGNOSTIC AGENTS > V04CC Tests for bile duct patency > V04CC02 Magnesium sulfate
  USP drug classification > Electrolytes/Minerals/Metals/Vitamins > Electrolyte/ Mineral Replacement > Magnesium
  Therapeutic category of drugs in Japan > 1  Agents affecting nervous system and sensory organs > 12  Agents affecting peripheral nervous system > 124  Antispasmodics > 1244  Magnesium salts
  Therapeutic category of drugs in Japan > 2  Agents affecting individual organs > 23  Digestive organ agents > 235  Purgatives, clysters > 2355  Inorganic salts
  Classification of Japanese OTC drugs > Agents for digestive organs > 17 Cathartics
  Risk category of Japanese OTC drugs > Third-class OTC drugs > Inorganic and organic chemicals > Magnesium sulfate hydrate
  Drug groups > Gastrointestinal agent > DG01770  Laxative
  Drug groups > Gastrointestinal agent > DG01979  Magnesium containing preparation
  Drug classes > Gastrointestinal agent > DG01770  Laxative
  Drugs listed in the Japanese Pharmacopoeia > Chemicals

Comment
  Same as: C12505
  Therapeutic category: 1244 2355
  ATC code: A06AD04 A12CC02 B05XA05 D11AX05 V04CC02
  Product: D01108<JP/US>
  Product (mixture): D02019<JP> D04109<JP> D08711<JP> D11985<JP/US>

Cross-references
  CAS: 10034-99-8
  PubChem: 7848171
  ChEBI: 31795
  LigandBox: D01108
  NIKKAJI: J203.668A
